Reaction catalysed:
- N(6)-acetyl-L-lysyl-[histone] + H2O = L-lysyl-[histone] + acetate
Rhea reactions: N(6)-acetyl-L-lysyl-[histone] + H2O = L-lysyl-[histone] + acetate (RHEA:58196)
Cofactors recorded on its proteins: Zn(2+) (24), a divalent metal cation (7), Ca(2+) (2)

Swiss-Prot proteins (81 in 23 organisms):
- Arabidopsis thaliana (Mouse-ear cress): HDA10 (Q9M1N8), HDA15 (Q8GXJ1), HDA17 (Q9LXN8), HDA18 (Q8LRK8), HDA19 (O22446), HDA2 (Q944K3), HDA5 (Q8RX28), HDA6 (Q9FML2), HDA7 (Q9FH09), HDA8 (Q94EJ2), HDA9 (Q8H0W2)
- Bos taurus (Bovine): HDAC1 (Q32PJ8), HDAC8 (Q0VCB2)
- Caenorhabditis briggsae: hda-4 (Q613L4)
- Caenorhabditis elegans: hda-1 (O17695), hda-2 (Q09440), hda-4 (O17323), hda-6 (Q20296)
- Candida albicans (strain SC5314 / ATCC MYA-2876) (Yeast): HDA1 (Q5A960)
- Cricetulus griseus (Chinese hamster) (Cricetulus barabensis griseus): HDAC5 (Q80ZH1)
- Danio rerio (Zebrafish) (Brachydanio rerio): hdac9b (Q6PBI4), hdac3 (Q803C3), hdac8 (Q7SXM0)
- Dictyostelium discoideum (Social amoeba): hdaA (Q55FN5), hdaB (Q55BW2), hdaD (Q54X15), hdaC (Q54VQ7)
- Drosophila melanogaster (Fruit fly): HDAC1 (Q94517)
- Gallus gallus (Chicken): HDAC1 (P56517), HDAC2 (P56519), HDAC3 (P56520), HDAC4 (P83038), hdac9 (Q5ZKH6)
- Homo sapiens (Human): HDAC11 (Q96DB2), HDAC1 (Q13547), HDAC2 (Q92769), HDAC3 (O15379), HDAC4 (P56524), HDAC5 (Q9UQL6), HDAC7 (Q8WUI4), HDAC8 (Q9BY41), HDAC9 (Q9UKV0)
- Macaca fascicularis (Crab-eating macaque) (Cynomolgus monkey): HDAC11 (Q9GKU5)
- Mus musculus (Mouse): Hdac11 (Q91WA3), Hdac1 (O09106), Hdac2 (P70288), Hdac3 (O88895), Hdac4 (Q6NZM9), Hdac5 (Q9Z2V6), Hdac7 (Q8C2B3), Hdac8 (Q8VH37), Hdac9 (Q99N13)
- Oryza sativa subsp. japonica (Rice): HDAC1 (Q7Y0Y8), HDAC2 (Q6YV04), HDAC3 (Q7Y0Y6)
- Pongo abelii (Sumatran orangutan) (Pongo pygmaeus abelii): HDAC1 (Q5RAG0), HDAC3 (Q5RB76), HDAC5 (Q5R902)
- Rattus norvegicus (Rat): Hdac1 (Q4QQW4), Hdac3 (Q6P6W3), Hdac4 (Q99P99), Hdac7 (Q99P96), Hdac8 (B1WC68)
- Saccharomyces cerevisiae (strain ATCC 204508 / S288c) (Baker's yeast): HDA1 (P53973), HOS1 (Q12214), HOS2 (P53096), HOS3 (Q02959), RPD3 (P32561)
- Schizosaccharomyces pombe (strain 972 / ATCC 24843) (Fission yeast): clr3 (P56523), clr6 (O59702), phd1 (O13298)
- Strongylocentrotus purpuratus (Purple sea urchin): HDAC1 (P56518)
- Tetraodon nigroviridis (Spotted green pufferfish) (Chelonodon nigroviridis): hdac3 (Q4SFA0)
- Xenopus laevis (African clawed frog): hdac1-a (Q91695), hdac1-b (O42227), hdac3 (Q6IRL9), hdac8 (Q6GPA7), hdac9 (Q9YGY4)
- Xenopus tropicalis (Western clawed frog) (Silurana tropicalis): hdac3 (Q28DV3), hdac8 (B1H369)
- Zea mays (Maize): P56521

This is EC 3.5.1.98, histone deacetylase.
Other names: HDAC
Class: Hydrolases (EC 3.-.-.-) > Acting on carbon-nitrogen bonds, other than peptide bonds (EC 3.5.-.-) > In linear amides (EC 3.5.1.-)
Comments:
- A class of enzymes that remove acetyl groups from N(6)-acetyl-lysine residues on a histone.
- The reaction of this enzyme is opposite to that of EC 2.3.1.48.
- Histone deacetylases (HDACs) can be organized into three classes depending on sequence similarity and domain organization.
- Histone acetylation plays an important role in regulation of gene expression.
- In eukaryotes, HDACs play a key role in the regulation of transcription and cell proliferation.
- May be identical to EC 3.5.1.17.
